Text mining of the figure suggests these Homo sapiens genes: CD274, RGMB, PDCD1LG2, PDCD1, RPL17, IL10, CD80

Caption: Mechanisms of action of the PD-L1 and PD-1 pathway. Tumor cells, APCs, and other cells express high levels of PD-L1. Engagement of PD-L1+ cells with T cells may induce T-cell apoptosis, anergy, functional exhaustion, or IL-10 production.
Paper: PD-L1 (B7-H1) and PD-1 Pathway Blockade for Cancer Therapy: Mechanisms, Response Biomarkers and Combinations. Weiping Zou, et al. Sci Transl Med. ;8(328):328rv4-328rv4. PMC4859220, F1
Pathway figure: Mechanisms of action of the PD-L1 and PD-1 pathway
